# IL-2 receptor-IL-2 complex, intermediate affinity

Organism: Homo sapiens
Source: CORUM
Cell line: lymphoid cell line MOLTbeta
Purification: coimmunoprecipitation
Reference: PMID 1631559

Subunits (3):
- IL2RG (interleukin 2 receptor subunit gamma): Cytokine receptor common subunit gamma
- IL2RB (interleukin 2 receptor subunit beta): Interleukin-2 receptor subunit beta
- IL2 (interleukin 2): Interleukin-2

Synonyms: IL-2Rbeta/gamma receptor-IL-2 complex, intermediate affinity;Interleukin-2 receptor complex, intermediate affinity; IL-2R-beta/gamma complex; IL2RB-IL2RG complex
Functions: interleukin-2 receptor activity; immune response; cytokine-mediated signaling pathway; interleukin-2 binding; interleukin-2-mediated signaling pathway; T cell proliferation; response to interleukin-2
Drugs: Teceleukin and aldesleukin are recombinant interleukin-2 proteins (PMID: 7693434; 18031103) which bind to the cytokine-specific alpha subunit of the IL2 receptor (IL2RA) inducing conformational changes so that the other subunits can bind to the receptor (PMID: 7693434; 18031103; 25736261). The binding of teceleukin and aldesleukin to IL2RB and IL2RG is only indirect. Denileukin diftitox is a recombinant fusion protein of IL-2 combined with a diphtheria toxin fragment that targets the IL-2 receptor alpha chain (CD25) on malignant T cells (PMID: 21188096; 11707860; 28803489). The effect on IL2RB and IL2RG is only indirect. Daclizumab is a monoclonal antibody that specifically binds to the alpha chain of the IL-2 receptor (IL2RA; CD25) on activated T lymphocytes to block IL-2 signaling (PMID: 10188761; 11147695). The effect on IL2RB and IL2RG is only indirect.
